MNXR181676: aldehyde dehydrogenase [NAD(P)+]

Reaction: NADP(+) (MNXM5) + dehydroabietadienal (MNXM734770) + H2O (WATER) = (5Z,8Z,11Z,14Z,17Z)-eicosapentaenoate (MNXM727959) + NADPH (MNXM738702)
Not balanced or not checked.
EC numbers: 1.2.1.5 (aldehyde dehydrogenase [NAD(P)(+)])

The same reaction in each source database:
- ModelSEED rxn36357 (aldehyde dehydrogenase [NAD(P)+]; ALDEHYDE-DEHYDROGENASE-NADORNOP+-RXN.c.metaexp.5Z8Z11Z14Z17Z-EICOSAPENTAENOATE_CPD-8724_NADP_NADPH; ALDH; aldehyde:NAD(P)+ oxidoreductase): H2O + NADP + dehydroabietadienal = NADPH + Eicosapentaenoic acid
